Organism: Saccharomyces cerevisiae S288C

Components:
- DCP2 (m7GpppN-mRNA hydrolase, UniProt P53550)
- DCP1 (mRNA-decapping enzyme subunit 1, UniProt Q12517)

EC: 3.6.1.62
Rhea reactions: RHEA:67484
Evidence: physical interaction evidence used in manual assertion (ECO:0000353); intact:EBI-390213
References: PMID 15225542, PMID 12554866

Complex: RNA decapping complex, DCP1-DCP2
Complex Portal accession: CPX-1628
Also called: Dcp1p/Dcp2p complex; m7GpppN-mRNA hydrolase complex

Removes the 7-methyl guanine cap structure from mRNA molecules, yielding a 5'-phosphorylated mRNA fragment and 7m-GDP. Necessary for the degradation of mRNAs, both in normal mRNA turnover and in nonsense-mediated mRNA decay. The activity of this complex is tightly regulated to prevent premature degradation of the transcript.

Properties: The DCP1-DCP2 complex appears to contains an additional RNA-binding site spatially distinct from the DCP2 active site.

Gene Ontology: nuclear-transcribed mRNA catabolic process, nonsense-mediated decay (GO:0000184); Dcp1-Dcp2 complex (GO:0098745); mRNA binding (GO:0003729); deadenylation-dependent decapping of nuclear-transcribed mRNA (GO:0000290); 5'-(N(7)-methylguanosine 5'-triphospho)-[mRNA] hydrolase activity (GO:0140933)